Mangifera indica extract
Bos taurus, Comparative Toxicogenomics Database, MeSH C501277

Mangifera indica extract results in decreased oxidation of protein:
- ALB (PMID 11746837)
